Phosphatidylethanolamine biosynthesis in Chlamydia abortus (strain DSM 27085 / S26/3) (Chlamydophila abortus)

Class: Phospholipid metabolism

Sub-pathway: phosphatidylethanolamine from CDP-diacylglycerol
Step 2 of 2: Phosphatidylserine decarboxylase proenzyme, gene psd (CAB896), UniProt Q5L4W1, EC 4.1.1.65
  a 1,2-diacyl-sn-glycero-3-phospho-L-serine + H(+) = a 1,2-diacyl-sn-glycero-3-phosphoethanolamine + CO2 [RHEA:20828]
  Cofactors: pyruvate
  Location: Cell membrane; Peripheral membrane protein
  Evidence for the pathway: by sequence model
